UreR regulon
Comamonas testosteroni KF-1, RegPrecise 3

Regulator family: GntR/Others
Regulator locus tag: CtesDRAFT_0604
Regulog: UreR - Comamonadaceae
Regulator type: Transcription factor
Size: 3 genes in 2 operons
Method: comparative genomics reconstruction; positions are relative to the first gene's start codon

Regulated operons:
Operon ureH
  Sites: ACTGGTATTACCGGT at -163 (score 5.3); ACTGGTATTACCAGT at -41 (score 5.6)
  ureH (CtesDRAFT_0602): Ureidoglycolate hydrolase (EC 3.5.3.19)
Operon ureT-ureR2
  Sites: ACTGGTAATACCAGT at -167 (score 5.6); ACCGGTAATACCAGT at -45 (score 5.3)
  ureT (CtesDRAFT_0603): major facilitator superfamily transporter
  ureR2 (CtesDRAFT_0604): Transcriptional regulator, GntR family
